Olfr729 (MGI:MGI:3030563)
Organism: Mus musculus
Type: Gene Ontology causal activity model

Annotated activities:
- Or4k5 acts causally upstream of or within G protein-coupled receptor signaling pathway [sequence alignment: PMID 14611657]
- Or4k5 acts causally upstream of or within sensory perception of smell [sequence alignment: PMID 14611657]
- Or4k5 has olfactory receptor activity [sequence alignment: PMID 14611657]
Other statements:
- Or4k5 (located in membrane) [sequence alignment: PMID 14611657]